Relations of Homo sapiens HSD17B8 in Recon X, through Pathway Commons
The pairs below are inferred automatically from reactions and complexes. Any citations are for those, not for the pair itself.

HSD17B8 catalyses a step that follows the step catalysed by STS [PMID 2668275, 6957717, 12943747].
HSD17B8 catalyses a step that precedes the step catalysed by SULT1E1 [PMID 8185618, 11535246, 12943747].
HSD17B8 controls consumption of 17beta-estradiol [PMID 12943747]; estrone [PMID 12943747].
HSD17B8 controls production of 17beta-estradiol [PMID 12943747]; estrone [PMID 12943747].